MNXR193549: reaction in the MetaNetX namespace

Reaction: UDP-N-acetyl-alpha-D-galactosamine (MNXM1100890) + alpha-D-Gal-(1->4)-beta-D-Gal-(1->3)-alpha-D-GalNAc-diphospho-ditrans,octacis-undecaprenol (MNXM1132620) = UDP (MNXM1102128) + beta-D-GalNAc-(1->3)-alpha-D-Gal-(1->4)-beta-D-Gal-(1->3)-alpha-D-GalNAc-PP-Und (MNXM1132621) + H(+) (MNXM1)
Mass and charge balanced.
EC numbers: 2.4.1

The same reaction in each source database:
- MetaCyc RXN-21940: UDP-N-acetyl-alpha-D-galactosamine + alpha-D-Gal-(1->4)-beta-D-Gal-(1->3)-alpha-D-GalNAc-diphospho-ditrans,octacis-undecaprenol => UDP + beta-D-GalNAc-(1->3)-alpha-D-Gal-(1->4)-beta-D-Gal-(1->3)-alpha-D-GalNAc-PP-Und + H+
